Organism: Yersinia pestis bv. Antiqua (strain Angola)

Sub-pathway: 2-hydroxy-3-oxobutyl phosphate from D-ribulose 5-phosphate
Step 1 of 1: 3,4-dihydroxy-2-butanone 4-phosphate synthase, gene ribB (YpAngola_A0289), UniProt A9R7D2, EC 4.1.99.12
  D-ribulose 5-phosphate = (2S)-2-hydroxy-3-oxobutyl phosphate + formate + H(+) [RHEA:18457]
  Cofactors: Mg(2+), Mn(2+)
  Function: Catalyzes the conversion of D-ribulose 5-phosphate to formate and 3,4-dihydroxy-2-butanone 4-phosphate.
  Evidence for the pathway: by sequence model

Sub-pathway: riboflavin from 2-hydroxy-3-oxobutyl phosphate and 5-amino-6-(D-ribitylamino)uracil
Step 1 of 2: 6,7-dimethyl-8-ribityllumazine synthase, gene ribH (YpAngola_A3164), UniProt A9R2J8, EC 2.5.1.78
  (2S)-2-hydroxy-3-oxobutyl phosphate + 5-amino-6-(D-ribitylamino)uracil = 6,7-dimethyl-8-(1-D-ribityl)lumazine + phosphate + 2 H2O + H(+) [RHEA:26152]
  Evidence for the pathway: by sequence model

Pathway: riboflavin biosynthesis (cofactor biosynthesis) in Yersinia pestis bv. Antiqua (strain Angola).
